# alsR regulon

Organism: Bacillus subtilis subsp. subtilis str. 168
Source: Abasy Atlas

Activated targets (2):
- alsD (BSU36000), alpha-acetolactate decarboxylase: weak evidence
- alsS (BSU36010), acetolactate synthase: weak evidence

Regulator gene: BSU36020, transcriptional regulator controlling alsSD, ictEP expression (LysR family)
